AT4G10060, beta-glucosidase, GBA2 type family protein (Arabidopsis thaliana)
============================================================

Lipid-related gene in the LIPID MAPS Proteome Database (LMP010656). Gene ID 826597. UniProt F4JLJ2.

Synonyms: F28M11.3
Catalytic Activity: D-glucosyl-N-acylsphingosine + H(2)O = D- glucose + N-acylsphingosine.
Function: Non-lysosomal glucosylceramidase that catalyzes the conversion of glucosylceramide to free glucose and ceramide.
Similarity: Belongs to the non-lysosomal glucosylceramidase family.
Subcellular Location: Cell membrane .
GO function: glucosylceramidase activity (IEA)
GO process: glucosylceramide catabolic process (IEA)
GO component: integral component of membrane (IEA); plasma membrane (IEA); vacuole (IDA)
Domains: Beta-glucosidase, GBA2 type; Beta-glucosidase, GBA2 type, N-terminal; Glucosylceramidase; Six-hairpin glycosidase-like